Data on one enzyme class from the literature (BRENDA)
Reaction: ATP + coenzyme gamma-F420-2 + L-glutamate = ADP + phosphate + coenzyme alpha-F420-3

Natural substrates and products:
- ATP + coenzyme gamma-F420-2 + L-glutamate -> ADP + phosphate + coenzyme alpha-F420-3 (the enzyme caps the gamma-glutamyl tail of the hydride carrier coenzyme F420. CofF specifically adds an alpha-linked glutamate to gamma-F420-2 produced by the Methanococcus jannaschii CofE protein. Coenzyme F420-2 is coenzyme F420 with two glutamic acid residue, coenzyme F420-3 is coenzyme F420 with three glutamic acid residues); Methanocaldococcus jannaschii [Li 2003]

Substrates and products:
- the phosphonate nucleotide analogs alpha,beta-CH2-ATP and beta,gamma-CH2-ATP support no ligase activity at concentrations of 5 mM. None of the following amino acids or analogs support ligase activity at 10-mM concentrations: D-glutamate, beta-glutamate, L-aspartate, L-glutamine, L-alpha-aminoadipate, or D,L-2-amino-4-phosphono-butyrate; Methanocaldococcus jannaschii [Li 2003]
- ATP + coenzyme gamma-F420-2 + L-glutamate -> ADP + phosphate + coenzyme alpha-F420-3 (CofF specifically adds an alpha-linked glutamate to gamma-F420-2 produced by the Methanococcus jannaschii CofE protein. Coenzyme F420-2 is coenzyme F420 with two glutamic acid residue, coenzyme F420-3 is coenzyme F420 with three glutamic acid residues); Methanocaldococcus jannaschii [Li 2003]
- GTP + coenzyme gamma-F420-2 + L-glutamate -> GDP + phosphate + coenzyme alpha-F420-3 (activity with GTP is 25% of the activity with ATP at 5 mM. CofF specifically adds an alpha-linked glutamate to gamma-F420-2 produced by the Methanococcus jannaschii CofE protein. Coenzyme F420-2 is coenzyme F420 with two glutamic acid residue, coenzyme F420-3 is coenzyme F420 with three glutamic acid residues); Methanocaldococcus jannaschii [Li 2003]

Metals and ions:
- Mg2+ (the CofF protein strictly requires a divalent metal ion for ligase activity. CofF enzyme incubated with 10 mM MgCl2 has about 33% of the activity supported by 10 mM MnCl2); Methanocaldococcus jannaschii [Li 2003]
- Mn2+ (the CofF protein strictly requires a divalent metal ion for ligase activity. CofF enzyme incubated with 10 mM MgCl2 has about 33% of the activity supported by 10 mM MnCl2); Methanocaldococcus jannaschii [Li 2003]

Activators (+):
- 2-mercaptoethanol (without 2 mM dithiothreirol or 2-mercaptoethanol in the reaction mixture, CofF activity is up to 5fold lower); Methanocaldococcus jannaschii [Li 2003]
- dithiothreitol (without 2 mM dithiothreirol or 2-mercaptoethanol in the reaction mixture, CofF activity is up to 5fold lower); Methanocaldococcus jannaschii [Li 2003]

Inhibitors (-):
- no inhibition by beta,gamma-CH2-ATP; Methanocaldococcus jannaschii [Li 2003]
- alpha,beta-CH2-ATP (when added to a reaction mixture containing an equal amount of ATP, alpha,beta-CH2-ATP inhibits 30% of the activity); Methanocaldococcus jannaschii [Li 2003]
- KCl (in the presence of 0.1 M or 0.2 M KCl, activities are 40% and 15% relative to reactions without KCl); Methanocaldococcus jannaschii [Li 2003]

KM:
- 0.0012 mM for coenzyme gamma-F420-2 (pH 8.5, 50°C); Methanocaldococcus jannaschii [Li 2003]

Subunits:
- monomer (1 * 33278, calculated from sequence); Methanocaldococcus jannaschii [Li 2003]
- monomer (1 * 35000, SDS-PAGE); Methanocaldococcus jannaschii [Li 2003]

Molecular weight:
- 33278 Da (1 * 33278, calculated from sequence); Methanocaldococcus jannaschii [Li 2003]
- 35000 Da (1 * 35000, SDS-PAGE); Methanocaldococcus jannaschii [Li 2003]
- 37000 Da (gel filtration); Methanocaldococcus jannaschii [Li 2003]

pH optimum:
- 8.5 (assay at); Methanocaldococcus jannaschii [Li 2003]

Temperature optimum:
- 50 °C (assay at); Methanocaldococcus jannaschii [Li 2003]

Thermal stability:
- the heterologously expressed protein is thermostable; Methanocaldococcus jannaschii [Li 2003]

Cloning:
- expression in Escherichia coli; Methanocaldococcus jannaschii [Li 2003]

Purification:
- recombinant enzyme; Methanocaldococcus jannaschii [Li 2003]

Enzyme: EC 6.3.2.32: coenzyme gamma-F420-2:alpha-L-glutamate ligase.
Class: Ligases > Forming carbon-nitrogen bonds > Acid—amino-acid ligases (peptide synthases)
Synonyms: CofF, CofF protein, gamma-F420-2:alpha-L-glutamate ligase, MJ1001
BRENDA pathways: factor 420 biosynthesis
KEGG pathways: Methane metabolism; Microbial metabolism in diverse environments
Protein:
- cofF (Q58407); Methanocaldococcus jannaschii [Li 2003]
Names used:
- CofF; Methanocaldococcus jannaschii [Li 2003]
- CofF protein; Methanocaldococcus jannaschii [Li 2003]
- gamma-F420-2:alpha-L-glutamate ligase; Methanocaldococcus jannaschii [Li 2003]
- MJ1001; Methanocaldococcus jannaschii [Li 2003]

References:
[Li 2003] Li, H.; Xu, H.; Graham, D.E.; White, R.H. Glutathione synthetase homologs encode alpha-L-glutamate ligases for methanogenic coenzyme F420 and tetrahydrosarcinapterin biosyntheses (2003), Proc. Natl. Acad. Sci. USA, 100, 9785-9790.